Organism: Homo sapiens
Source: UbiBrowser, known E3 ligase substrates

Substrates (1):
- AURKA (aurora kinase A): PMID 32705157

E3 family: Other
E3 ubiquitin ligase: CDH1 (cadherin 1)
